A compound

[Properties]
  Formula: C37H46O14
  Exact mass: 714.2888
  Mol weight: 714.75

[Reactions]
  100-2 + dTDP-beta-L-rhodinose <=> this compound + dTDP (R06667)
  this compound + dTDP-D-olivose <=> Urdamycin A + dTDP (R06668, EC 2.4.1.-)

[Pathways]
  Biosynthesis of type II polyketide products (map01057)
  Biosynthesis of secondary metabolites (map01110)

[Classification]
  Lipids > PK  Polyketides > PK08 Angucyclines
  Glycosides > O-glycosides > Anthraquinone glycosides

This compound is Urdamycin G.
KEGG compound C12414
Also called: Aggreticin; OM 4842

[Cross-references]
  CAS: 115626-67-0
  PubChem: 582804
  NIKKAJI: J227.738G
